Antigen-Antibody Complex
Rattus norvegicus, Comparative Toxicogenomics Database, MeSH D000936

Antigen-Antibody Complex results in increased phosphorylation of protein:
- Mapk1, Mapk3 (PMID 29702141)

Antigen-Antibody Complex results in increased expression of protein:
- Il2ra (PMID 29427786)

Interactions in context:
- Antigen-Antibody Complex inhibits the reaction [[Oxygen deficiency co-treated with Glucose deficiency] results in decreased expression of and affects the localization of ATP1A1 protein] (PMID 29702141)
- Antigen-Antibody Complex inhibits the reaction [[Oxygen deficiency co-treated with Glucose deficiency] results in increased activity of CASP3 protein] (PMID 29702141)
- bisphenol A affects the reaction [Antigen-Antibody Complex results in increased expression of IL2RA protein] (PMID 29427786)
- Ethinyl Estradiol affects the reaction [Antigen-Antibody Complex results in increased expression of IL2RA protein] (PMID 29427786)
- 2-(2-amino-3-methoxyphenyl)-4H-1-benzopyran-4-one inhibits the reaction [Antigen-Antibody Complex results in increased phosphorylation of MAPK1 protein] (PMID 29702141)
- 2-(4-morpholinyl)-8-phenyl-4H-1-benzopyran-4-one inhibits the reaction [Antigen-Antibody Complex results in increased phosphorylation of MAPK1 protein] (PMID 29702141)
- 2-(2-amino-3-methoxyphenyl)-4H-1-benzopyran-4-one inhibits the reaction [Antigen-Antibody Complex results in increased phosphorylation of MAPK3 protein] (PMID 29702141)
- 2-(4-morpholinyl)-8-phenyl-4H-1-benzopyran-4-one inhibits the reaction [Antigen-Antibody Complex results in increased phosphorylation of MAPK3 protein] (PMID 29702141)
- Antigen-Antibody Complex inhibits the reaction [[Oxygen deficiency co-treated with Glucose deficiency] results in increased expression of NOX4 mRNA] (PMID 29702141)
- Antigen-Antibody Complex inhibits the reaction [[Oxygen deficiency co-treated with Glucose deficiency] results in increased phosphorylation of SRC protein] (PMID 29702141)

Effects on cell and tissue processes:
- 2-(4-morpholinyl)-8-phenyl-4H-1-benzopyran-4-one inhibits the reaction [Antigen-Antibody Complex results in increased activation of protein kinase B activity], in Myocytes, Cardiac, Cell Line (PMID 29702141)
- Antigen-Antibody Complex results in increased activation of protein kinase B activity, in Myocytes, Cardiac, Cell Line (PMID 29702141)
- Antigen-Antibody Complex results in increased activation of protein kinase B activity, in Heart Ventricles, Myocardium (PMID 29702141)
- Antigen-Antibody Complex inhibits the reaction [[Oxygen deficiency co-treated with Glucose deficiency] results in increased lipid oxidation], in Myocytes, Cardiac, Cell Line (PMID 29702141)
- Antigen-Antibody Complex inhibits the reaction [[Oxygen deficiency co-treated with Glucose deficiency] results in increased lipid oxidation], in Heart Ventricles, Myocardium (PMID 29702141)
- Antigen-Antibody Complex inhibits the reaction [[[Oxygen deficiency co-treated with Glucose deficiency] results in increased lipid oxidation] which results in increased abundance of Malondialdehyde], in Myocytes, Cardiac, Cell Line (PMID 29702141)
- Antigen-Antibody Complex inhibits the reaction [[[Oxygen deficiency co-treated with Glucose deficiency] results in increased lipid oxidation] which results in increased abundance of Malondialdehyde], in Heart Ventricles, Myocardium (PMID 29702141)
- Antigen-Antibody Complex inhibits the reaction [[Oxygen deficiency co-treated with Glucose deficiency] results in increased negative regulation of cell population proliferation], in Myocytes, Cardiac, Cell Line (PMID 29702141)
- Antigen-Antibody Complex inhibits the reaction [[Oxygen deficiency co-treated with Glucose deficiency] results in increased negative regulation of protein localization to membrane], in Myocytes, Cardiac, Cell Line (PMID 29702141)
- Antigen-Antibody Complex inhibits the reaction [[Oxygen deficiency co-treated with Glucose deficiency] results in increased negative regulation of protein localization to membrane], in Heart Ventricles, Myocardium (PMID 29702141)
- Antigen-Antibody Complex inhibits the reaction [[[Oxygen deficiency co-treated with Glucose deficiency] results in increased negative regulation of protein localization to membrane] which affects the localization of ATP1A1 protein], in Myocytes, Cardiac, Cell Line (PMID 29702141)
- Antigen-Antibody Complex inhibits the reaction [[[Oxygen deficiency co-treated with Glucose deficiency] results in increased negative regulation of protein localization to membrane] which affects the localization of ATP1A1 protein], in Heart Ventricles, Myocardium (PMID 29702141)
- Antigen-Antibody Complex inhibits the reaction [[Oxygen deficiency co-treated with Glucose deficiency] results in increased negative regulation of P-type sodium:potassium-exchanging transporter activity], in Myocytes, Cardiac, Cell Line (PMID 29702141)
- Antigen-Antibody Complex inhibits the reaction [[Oxygen deficiency co-treated with Glucose deficiency] results in increased negative regulation of P-type sodium:potassium-exchanging transporter activity], in Heart Ventricles, Myocardium (PMID 29702141)
- 2-(2-amino-3-methoxyphenyl)-4H-1-benzopyran-4-one inhibits the reaction [Antigen-Antibody Complex inhibits the reaction [[Oxygen deficiency co-treated with Glucose deficiency] results in increased positive regulation of apoptotic process]], in Myocytes, Cardiac, Cell Line (PMID 29702141)
- 2-(4-morpholinyl)-8-phenyl-4H-1-benzopyran-4-one inhibits the reaction [Antigen-Antibody Complex inhibits the reaction [[Oxygen deficiency co-treated with Glucose deficiency] results in increased positive regulation of apoptotic process]], in Myocytes, Cardiac, Cell Line (PMID 29702141)
- Antigen-Antibody Complex inhibits the reaction [[Oxygen deficiency co-treated with Glucose deficiency] results in increased positive regulation of apoptotic process], in Myocytes, Cardiac, Cell Line (PMID 29702141)
- Antigen-Antibody Complex inhibits the reaction [[Oxygen deficiency co-treated with Glucose deficiency] results in increased positive regulation of apoptotic process], in Heart Ventricles, Myocardium (PMID 29702141)
- Antigen-Antibody Complex results in increased positive regulation of leukocyte proliferation, in Spleen, Leukocytes (PMID 29427786)
- Ethinyl Estradiol inhibits the reaction [Antigen-Antibody Complex results in increased positive regulation of leukocyte proliferation], in Spleen, Leukocytes (PMID 29427786)
- alkannin inhibits the reaction [Antigen-Antibody Complex results in increased positive regulation of mast cell degranulation], in Mast Cells, Cell Line, Tumor (PMID 25451590)
- Antigen-Antibody Complex results in increased positive regulation of mast cell degranulation, in Mast Cells, Cell Line, Tumor (PMID 25451590)
- Curcumin inhibits the reaction [Antigen-Antibody Complex results in increased positive regulation of mast cell degranulation], in Mast Cells, Cell Line, Tumor (PMID 25451590)
- shikonin inhibits the reaction [Antigen-Antibody Complex results in increased positive regulation of mast cell degranulation], in Mast Cells, Cell Line, Tumor (PMID 25451590)
- Antigen-Antibody Complex inhibits the reaction [[Oxygen deficiency co-treated with Glucose deficiency] results in increased positive regulation of NAD(P)H oxidase activity], in Myocytes, Cardiac, Cell Line (PMID 29702141)
- Antigen-Antibody Complex inhibits the reaction [[Oxygen deficiency co-treated with Glucose deficiency] results in increased positive regulation of NAD(P)H oxidase activity], in Heart Ventricles, Myocardium (PMID 29702141)
- Antigen-Antibody Complex inhibits the reaction [[Oxygen deficiency co-treated with Glucose deficiency] results in increased positive regulation of protein localization to membrane], in Heart Ventricles, Myocardium (PMID 29702141)
- Antigen-Antibody Complex inhibits the reaction [[Oxygen deficiency co-treated with Glucose deficiency] results in increased positive regulation of protein localization to membrane], in Myocytes, Cardiac, Cell Line (PMID 29702141)
- Antigen-Antibody Complex inhibits the reaction [[[Oxygen deficiency co-treated with Glucose deficiency] results in increased positive regulation of protein localization to membrane] which affects the localization of NCF1 protein], in Heart Ventricles, Myocardium (PMID 29702141)
- Antigen-Antibody Complex inhibits the reaction [[[Oxygen deficiency co-treated with Glucose deficiency] results in increased positive regulation of protein localization to membrane] which affects the localization of NCF1 protein], in Myocytes, Cardiac, Cell Line (PMID 29702141)
- Antigen-Antibody Complex results in increased positive regulation of P-type sodium:potassium-exchanging transporter activity, in Myocytes, Cardiac, Cell Line (PMID 29702141)
- Antigen-Antibody Complex results in increased positive regulation of P-type sodium:potassium-exchanging transporter activity, in Heart Ventricles, Myocardium (PMID 29702141)
- Antigen-Antibody Complex inhibits the reaction [[Oxygen deficiency co-treated with Glucose deficiency] results in increased positive regulation of reactive oxygen species biosynthetic process], in Myocytes, Cardiac, Cell Line (PMID 29702141)
- Antigen-Antibody Complex inhibits the reaction [[Oxygen deficiency co-treated with Glucose deficiency] results in increased positive regulation of reactive oxygen species biosynthetic process], in Heart Ventricles, Myocardium (PMID 29702141)
- Antigen-Antibody Complex results in increased positive regulation of T cell activation, in Spleen, T-Lymphocytes (PMID 29427786)
- Ethinyl Estradiol affects the reaction [Antigen-Antibody Complex results in increased positive regulation of T cell activation], in Spleen, T-Lymphocytes (PMID 29427786)
